MNXR179093: UDP-6-sulfoquinovose

Reaction: UDP-alpha-D-6-sulfoquinovose [side 1] = UDP-alpha-D-6-sulfoquinovose [side 2]
Mass and charge balanced. Transport between compartments.
Compounds:
- UDP-alpha-D-6-sulfoquinovose (MNXM3379; chebi:60009), C15H21N2O19P2S, charge -3, SMILES O=C1C=CN([C@@H]2O[C@H](COP(=O)([O-])OP(=O)([O-])O[C@H]3O[C@H](CS(=O)(=O)[O-])[C@@H](O)[C@H](O)[C@H]3O)[C@@H](O)[C@H]2O)C(=O)N1

The same reaction in each source database:
- BiGG UDPSQt_h (UDP-6-sulfoquinovose): UDP-6-sulfoquinovose [cytosol] = UDP-6-sulfoquinovose [chloroplast]
- ModelSEED rxn29915 (TRANS-RXNBWI-115630.ce.maizeexp.UDP-SULFOQUINOVOSE_UDP-SULFOQUINOVOSE): UDP-6-sulfoquinovose [outside] = UDP-6-sulfoquinovose [inside]
- ModelSEED rxn38784 (TRANS-RXNBWI-115630.cg.maizeexp.UDP-SULFOQUINOVOSE_UDP-SULFOQUINOVOSE): UDP-6-sulfoquinovose [inside] = UDP-6-sulfoquinovose [outside]
